Organism: Homo sapiens
Source: CORUM
Cell line: RPE cells (hTERT RPE-1, ATCC-CRL-4000)
Purification: fluorescence microscopy
Reference: PMID 29789620

Subunits (12):
- C2CD3 (C2 domain containing 3 centriole elongation regulator): C2 domain-containing protein 3
- CBY1 (chibby 1, beta catenin antagonist): Protein chibby homolog 1
- CCP110 (centriolar coiled-coil protein 110): Centriolar coiled-coil protein of 110 kDa
- CEP162 (centrosomal protein 162): Centrosomal protein of 162 kDa
- CEP164 (centrosomal protein 164): Centrosomal protein of 164 kDa
- CEP290 (centrosomal protein 290): Centrosomal protein of 290 kDa
- CEP83 (centrosomal protein 83): Centrosomal protein of 83 kDa
- CEP89 (centrosomal protein 89): Centrosomal protein of 89 kDa
- CEP97 (centrosomal protein 97): Centrosomal protein of 97 kDa
- FBF1 (Fas binding factor 1): Fas-binding factor 1
- ODF2 (outer dense fiber of sperm tails 2): Outer dense fiber protein 2
- SCLT1 (sodium channel and clathrin linker 1): Sodium channel and clathrin linker 1

Complex: Distal appendage
Functions: cilium assembly; ciliary transition fiber
